Organism: Saccharomyces cerevisiae S288C
Location: Mitochondrion matrix
General function: Energy production and conversion
Specific function: Required for anchoring dihydrolipoamide dehydrogenase (E3) to the dihydrolipoamide transacetylase (E2) core of the pyruvate dehydrogenase complexes of eukaryotes. This specific binding is essential for a functional PDH complex

Pathways
Citric Acid Cycle 1434561204 (PW000970); Pyruvate metabolism (PW002447); TCA Cycle (PW002377); Pyruvate metabolism (ec00620)

Reactions
Pyruvic acid + Coenzyme A + NAD => Acetyl-CoA + Carbon dioxide + NADH
Pyruvic acid + Thiamine pyrophosphate => Carbon dioxide + 2-(a-Hydroxyethyl)thiamine diphosphate
2-(a-Hydroxyethyl)thiamine diphosphate + Lipoamide-E <=> Thiamine pyrophosphate + S-Acetyldihydrolipoamide-E
Coenzyme A + S-Acetyldihydrolipoamide-E <=> Acetyl-CoA + Dihydrolipoamide-E

Metabolites
Coenzyme A; NAD; NADH; Pyruvic acid; Acetyl-CoA; Thiamine pyrophosphate; Carbon dioxide; 2-(a-Hydroxyethyl)thiamine diphosphate

Gene Ontology
Function: protein binding; binding; catalytic activity; transferase activity; transferase activity, transferring acyl groups; transferase activity, transferring acyl groups other than amino-acyl groups; acyltransferase activity
Process: metabolic process

References
PMID 2682658, PMID 7645350, PMID 9169869, PMID 2007123, PMID 14562106

Protein: Pyruvate dehydrogenase complex protein X component, mitochondrial (PDX1, YGR193C, UniProt P16451); also called Dihydrolipoamide dehydrogenase-binding protein of pyruvate dehydrogenase complex, E3-binding protein, Pyruvate dehydrogenase complex component E3BP